Pathway figure: Roles for TNF-Receptor Associated Factor 3 (TRAF3) in Lymphocyte Functions
Paper: Roles for TNF-Receptor Associated Factor 3 (TRAF3) in Lymphocyte Functions. Zuoan Yi, et al. Cytokine Growth Factor Rev. ;25(2):147-156. PMC3999169, F1
Possible Homo sapiens genes, matched automatically to the figure's text: CD40, TRAF2, TRAF3

Caption: Engagement of CD40 induces association with TRAFs 1, 2, 3, 5 and 6. TRAF3 competes directly with TRAF2 for CD40 binding, as shown. TRAF3 inhibits TRAF2-mediated activation of MAPK and JNK signals and downstream antibody production. Association with TRAF2 and cIAP2 induces the ubiquitination and degradation of TRAF3, which restrains the degradation of the kinase NIK, and results in activation of the non-canonical NF-κB2 signaling pathway.
